pathway: Protein Metabolism

ModelSEED model template for Gram-negative bacteria, version 7. Each reaction is followed by the functional roles that bring it into a model.

H2O + trdox + Peptide-L-methionine <=> trdrd + Peptide-L-methionine (R)-S-oxide (rxn07438; conditional)
  requires: Peptide methionine sulfoxide reductase MsrB (EC 1.8.4.12) OR Peptide-methionine (R)-S-oxide reductase MsrB (EC 1.8.4.12)